A KEGG ortholog group

Functional classification
- KEGG Orthology (KO) > Not Included in Pathway or Brite > Poorly characterized > General function prediction only

Name of this ortholog: NTE family protein
KEGG ortholog K07001

Genes in model organisms
- Escherichia coli K-12 MG1655: rssA
- Bacillus subtilis subsp. subtilis 168: ylbK, yqhO
- Mycobacterium tuberculosis H37Rv: Rv1062, Rv1063c, Rv2037c, Rv2565, Rv3728
- Pseudomonas aeruginosa PAO1: PA1640, PA3241, plpD
- Synechocystis sp. PCC 6803: slr0060

Cross-references
- COG: COG1752

References
- Muffler A et al. The response regulator RssB controls stability of the sigma(S) subunit of RNA polymerase in Escherichia coli. EMBO J 15:1333-9 (1996) PMID:8635466
